microRNA: mmu-miR-301b-3p
Species: Mus musculus
Database: miRTarBase
Content: experimentally tested microRNA to target interactions; genes are those of the organism named

Repressed targets with strong evidence (1):
- Meox1 (mesenchyme homeobox 1): Luciferase reporter assay, qRT-PCR, Western blot; PMID 21941297

Weak evidence from HITS-CLIP, PMID 21258322 (3):
- Homez (homeodomain leucine zipper-encoding gene)
- Inpp5e (inositol polyphosphate-5-phosphatase E)
- Map3k12 (mitogen-activated protein kinase kinase kinase 12)

Weak evidence from HITS-CLIP, PMID 23142080 (3):
- Fgfr1op2 (FGFR1 oncogene partner 2)
- Nfia (nuclear factor I/A)
- Timp2 (tissue inhibitor of metalloproteinase 2)

Weak evidence from HITS-CLIP, PMID 23597149 (2):
- Mup13 (major urinary protein 13)
- Mup7 (major urinary protein 7)

Weak evidence from HITS-CLIP, PMID 25083871 (6):
- Acbd5 (acyl-Coenzyme A binding domain containing 5)
- Snx27 (sorting nexin family member 27)
- Kdm2a (lysine (K)-specific demethylase 2A)
- Ubap2l (ubiquitin-associated protein 2-like)
- Arrdc3 (arrestin domain containing 3)
- Tmem25 (transmembrane protein 25)

Weak evidence from qRT-PCR, PMID 35202090 (3):
Arg2, Nos2, Tnf
